Ortholog: BTB/POZ domain-containing protein KCTD2/5/17
KEGG ortholog K21914
Symbol: KCTD2_5_17

Diseases
  Primary dystonia (H00831)

Functional classification
  KEGG Orthology (KO) > Brite Hierarchies > Protein families: genetic information processing > Ubiquitin system
  Ubiquitin system > Ubiquitin ligases (E3) > Multi subunit type E3 > Cul3 complex > Adoptor and target recognizing subunit (BTB)

Genes in model organisms
  Homo sapiens (human): KCTD2, KCTD5, KCTD17
  Mus musculus (house mouse): Kctd5, Kctd2, Kctd17
  Drosophila melanogaster (fruit fly): inc
  Caenorhabditis elegans (nematode): inso-1
  Rattus norvegicus (rat): Kctd5, Kctd17, Kctd2
  Danio rerio (zebrafish): kctd5b, kctd5a, kctd17, kctd2

References
  Boada M et al. ATP5H/KCTD2 locus is associated with Alzheimer's disease risk. Mol Psychiatry 19:682-7 (2014) doi:10.1038/mp.2013.86
  Weger S et al. Identification of a cytoplasmic interaction partner of the large regulatory proteins Rep78/Rep68 of adeno-associated virus type 2 (AAV-2). Virology 362:192-206 (2007) doi:10.1016/j.virol.2006.12.010
  Kasahara K et al. Ubiquitin-proteasome system controls ciliogenesis at the initial step of axoneme extension. Nat Commun 5:5081 (2014) doi:10.1038/ncomms6081
